Organism: Bos taurus
Type: enzyme
General function: Involved in calcium ion binding

Associated metabolites:
Calcium

Protein: MGC148871 protein (gene MGC148871, UniProt A5D7T2, BMDBP02717)